Cg0454 - Corynebacteriaceae
Corynebacteriaceae, RegPrecise 3

Biological process: Multidrug resistance
Regulator family: TetR
Regulator type: Transcription factor
Regulation mode: repressor
Genomes: Corynebacterium efficiens YS-314 (2 genes); Corynebacterium glutamicum ATCC 13032 (3 genes); Corynebacterium diphtheriae NCTC 13129 (2 genes); Corynebacterium jeikeium K411 (2 genes); Corynebacterium urealyticum DSM 7109 (2 genes); Corynebacterium aurimucosum ATCC 700975 (2 genes); Corynebacterium amycolatum SK46 (2 genes); Corynebacterium kroppenstedtii DSM 44385 (2 genes)
Most common sites: TTGCACTAGGTTTAC, CTTCACCCGGTGCAA, TTGCACTCGGTGCAA, GTTCACTCGGTGCAA, TTGCACTGAGTGCAA, TTACACTAGGTTTAC

Regulated gene orthologs, most conserved first:
- cg0454 (Predicted drug resistance transcriptional regulator, TetR family): 8 of 8 genomes (CE0397, cg0454, DIP0937, jk1455, cur_0611, cauri_0936, CORAM0001_0459, ckrop_0577)
- cg0455 (Predicted multidrug:H+ antiporter): 8 of 8 genomes (CE0398, cg0455, DIP0936, jk1456, cur_0610, cauri_0935, CORAM0001_0458, ckrop_0576)
